OPN1LW: innate immunity interactions
Curated in InnateDB. Organism: Homo sapiens.

TMED7 physically interacts with OPN1LW (physical interaction). anti tag coimmunoprecipitation, kidney cell line, PMID 14517278